A compound

## Properties
* Formula: C7H6O3
* Exact mass: 138.0317
* Mol weight: 138.12

## Reactions
* Benzoate <=> this compound (R01427)
* this compound + Reduced acceptor + Oxygen <=> 2,3-Dihydroxybenzoate + Acceptor + H2O (R01508, EC 1.14.99.23)
* this compound + Oxygen + NADPH + H+ <=> 3,4-Dihydroxybenzoate + NADP+ + H2O (R01628, EC 1.14.13.23)
* this compound + Oxygen + NADH + H+ <=> 2,5-Dihydroxybenzoate + NAD+ + H2O (R02589, EC 1.14.13.24)
* 4-Hydroxyphthalate <=> this compound + CO2 (R05375, EC 4.1.1.55)
* 3-Hydroxybenzaldehyde + NADP+ + H2O <=> this compound + NADPH + H+ (R07666, EC 1.2.1.7)
* 3-Hydroxybenzaldehyde + NAD+ + H2O <=> this compound + NADH + H+ (R07667, EC 1.2.1.28, 1.2.1.64)
* ATP + this compound + CoA <=> AMP + Diphosphate + 3-Hydroxybenzoyl-CoA (R09589, EC 6.2.1.37)
* Chorismate <=> this compound + Pyruvate (R10597, EC 4.1.3.45)

## Pathways
* Benzoate degradation (map00362)
* Phenylalanine, tyrosine and tryptophan biosynthesis (map00400)
* Toluene degradation (map00623)
* Polycyclic aromatic hydrocarbon degradation (map00624)
* Microbial metabolism in diverse environments (map01120)
* Degradation of aromatic compounds (map01220)

The compound described above: 3-Hydroxybenzoate
KEGG compound C00587
Also called: 3-Hydroxybenzoic acid; m-Hydroxybenzoic acid

## Cross-references
* CAS: 99-06-9
* PubChem: 3866
* KNApSAcK: C00040822 C00048480
* PDB-CCD: 3HB[PDBj]
* NIKKAJI: J43.202D
